H2BC20P (Homo sapiens): relations recorded in Comparative Toxicogenomics Database

H2BC20P is affected by Arsenic Trioxide [PMID 30093655]; Bisphenol B [PMID 34186270]; all-trans-retinoic acid [PMID 30093655]; cisplatin [PMID 27392435]; paracetamol [PMID 29067470]; perfluorooctanoic acid [PMID 36326898]; sunitinib [PMID 31533062].